Category: Hereditary Non-Polyposis Colon Cancer Type 2
Organism: Homo sapiens
Source: DisGeNet, disease

Members (2):
MLH1, MSH2